Butanols
Oncorhynchus mykiss, Comparative Toxicogenomics Database, MeSH D000440

Butanols results in increased expression of mRNA:
- TNF (PMID 33542403)

Effects on cell and tissue processes:
- Butanols inhibits the reaction [[lipopolysaccharide, Escherichia coli O111 B4 results in increased leukocyte activation] which results in increased phagocytosis], in Head Kidney, Leukocytes (PMID 33542403)
- Butanols inhibits the reaction [[[lipopolysaccharide, Escherichia coli O111 B4 results in increased leukocyte activation] which results in increased reactive oxygen species metabolic process] which results in increased abundance of Reactive Oxygen Species], in Head Kidney, Leukocytes (PMID 33542403)
- Butanols results in decreased phagocytosis, in Head Kidney, Leukocytes (PMID 33542403)
- Butanols affects reactive oxygen species metabolic process, in Head Kidney, Leukocytes (PMID 33542403)
- [Butanols affects reactive oxygen species metabolic process] which results in decreased abundance of Reactive Oxygen Species, in Head Kidney, Leukocytes (PMID 33542403)
